A mathematical model


Species
- Ethanol: symbol Species0; initial 2.5e-05. M
- NAD+: symbol Species1; initial 0
- Acetaldehyde: symbol Species2; initial 0
- H+: symbol Species3; initial 0
- NADH: symbol Species4; initial 0
- S-(Hydroxymethyl)glutathione: symbol Species6; initial 0
- S-Formylglutathione: symbol Species7; initial 0

Reactions
1. [ethanol + NAD+ => acetaldehyde + NADH + H+,Ethanol is oxidized by NAD+ to form acetaldehyde, NADH, and H+]: Ethanol + NAD+ => Acetaldehyde + H+ + NADH
   rate = Vmax * A / (Km + A)
   with Km = 0.0007, Vmax = 2.23333e-07, A
   Michaelis-Menten
2. [ADH5 oxidises S-HMGSH to S-FGSH]: NAD+ + S-(Hydroxymethyl)glutathione => S-Formylglutathione + H+ + NADH
   rate = Vmax * A / (Km + A)
   with Vmax = 5e-07, Km = 0.0002, A
   Michaelis-Menten

This is eca37640ad9aa8a5eb91625933b831acd98c8f3c model (SBML model, repository Dynamic-Systems-Biology/BSB-2023-Framework).